# MYO10
Type: protein
Organism: Homo sapiens
Identifier: Q9HD67
Protein name: Unconventional myosin-X

Targets:
- MYO10 up-regulates Actin_cytoskeleton_reorganization (phenotype) (indirect). PMID 27580874
- MYO10 up-regulates Axonal_growth_cone_formation (phenotype) (indirect). PMID 27580874
- MYO10 up-regulates the quantity of DCC by relocalization. PMID 17237772